Organism: Streptococcus pneumoniae (strain P1031)

Member: Phosphate acyltransferase, gene plsX (SPP_0101), UniProt C1CHU8, EC 2.3.1.274
  a fatty acyl-[ACP] + phosphate = an acyl phosphate + holo-[ACP] [RHEA:42292]
  Location: Cytoplasm
  Function: Catalyzes the reversible formation of acyl-phosphate (acyl-PO(4)) from acyl-[acyl-carrier-protein] (acyl-ACP). This enzyme utilizes acyl-ACP as fatty acyl donor, but not acyl-CoA.
  Evidence for the pathway: by sequence model
Member: Glycerol-3-phosphate acyltransferase, gene plsY (SPP_0859), UniProt C1CJU2, EC 2.3.1.275
  an acyl phosphate + sn-glycerol 3-phosphate = a 1-acyl-sn-glycero-3-phosphate + phosphate [RHEA:34075]
  Location: Cell membrane; Multi-pass membrane protein
  Evidence for the pathway: by sequence model

Pathway: phospholipid metabolism (lipid metabolism) in Streptococcus pneumoniae (strain P1031).
